Pathway figure: Canonical and noncanonical TGF‐B signaling pathways
Paper: Targeting Fibrosis: From Molecular Mechanisms to Advanced Therapies. Xingpeng Di, et al. Adv Sci (Weinh). 2025 Jan;12(3). PMC11744640, F8
Candidate Homo sapiens genes, from OCR of the figure and alias matching: TGFBR2, TGFBR1, SMAD2, SMAD3, SMAD4, SMAD7, TRAF4, RHOA, MTOR

Caption: Overview of the canonical and noncanonical TGF‐β signaling pathways. A) In canonical SMAD‐dependent signaling, mature TGF‐β phosphorylates TGF‐βR2, which triggers the interaction between TGF‐βR1 and phosphorylates receptor‐SMAD proteins. Co‐SMAD (SMAD4) and phosphorylated R‐SMAD (SMAD2/3) translocates into the nucleus to modulate the expression of downstream genes, such as collagens, TIMPs, and α‐SMA. B) Mature TGF‐β also functions via noncanonical signaling pathways, such as the RAS/RAF, TRAF4/6, RhoA/ROCK, JAK/STAT, and PI3K/AKT pathways. Created with Biorender.com
